Intestinal absorption

Organism: Homo sapiens
Source: Reactome R-HSA-8963676; GO: intestinal absorption (GO:0050892)

Part of: Digestion and absorption
Child pathways:
- Intestinal lipid absorption
- Intestinal hexose absorption

Nutrient absorption occurs mostly in the small intestine. Processes annotated here include the uptake of dietary cholesterol and phytosterols, and of monosaccharides. Movement of the final products of digestion out of the intestinal lumen is mediated by arrays of transporters associated with the apical and basolateral surfaces of enterocytes (Yamada 2015).

Members (sub-pathways included) (5): NPC1L1, RSC1A1, SLC2A2, SLC2A5, SLC5A1